Reaction catalysed:
- Cleavage of immunoglobulin A molecules at certain Pro-|-Xaa bonds in the hinge region. No small molecule substrates are known

Swiss-Prot proteins (6 in 3 organisms):
- Haemophilus influenzae: iga (P42782), iga (P45384), iga (P45385), iga (P45386)
- Haemophilus influenzae (strain ATCC 51907 / DSM 11121 / KW20 / Rd): iga (P44969)
- Neisseria gonorrhoeae: iga (P09790)

This is EC 3.4.21.72, IgA-specific serine endopeptidase.
Other names: IgA protease; immunoglobulin A1 protease
Class: Hydrolases (EC 3.-.-.-) > Acting on peptide bonds (peptidases) (EC 3.4.-.-) > Serine endopeptidases (EC 3.4.21.-)
Comments:
- Species variants differing slightly in specificity are secreted by Gram-negative bacteria Neisseria gonorrhoeae and Haemophilus influenzae.
- Some other bacterial endopeptidases with similar specificity are of metallotype (see EC 3.4.24.13).
- Belongs to peptidase family S6.
